n-pentanoic acid
Sus scrofa, Comparative Toxicogenomics Database, MeSH C038780

Effects on cell and tissue processes:
- [Dietary Fats affects short-chain fatty acid metabolic process] which results in decreased abundance of n-pentanoic acid, in Colon (PMID 31360149)
